NELFCD: pathway-derived functional interactions
Reactome functional interaction network. Organism: Homo sapiens.

- NELFCD is acted on by [catalysis, same complex, shared input] CCNK, CCNT1, CCNT2, CDK9.
- NELFCD is acted on by [expression control] TCF7L2.
- NELFCD is functionally linked, without direction, to [same complex, shared input] AFF4, CCNH, CDC73, CDK12, CDK7, CTDP1, CTR9, EAF1, EAF2, ELL, ELOA, ELOA2, ELOB, ELOC, ERCC2, ERCC3, GTF2F1, GTF2F2, GTF2H1, GTF2H2, GTF2H3, GTF2H4, GTF2H5, IWS1, LEO1, MLLT1, MLLT3, MNAT1, NCBP1, NCBP2, NELFA, NELFB, NELFE, PAF1, POLR2A, POLR2B, POLR2C, POLR2D, POLR2E, POLR2F, POLR2G, POLR2H, POLR2I, POLR2J, POLR2K, POLR2L, RTF1, SKIC8, SSRP1, SUPT16H, SUPT4H1, SUPT5H, SUPT6H, TCEA1.